Reaction: Diacylglycerol(plasmodium,C18:0,C18:2) + H2O = 1-monoacyl glycerol(18:1) + (9Z)-octadecenoate
Not balanced or not checked.
Compounds:
- Diacylglycerol(plasmodium,C18:0,C18:2) (MNXM1092771; biggM:dag_pf_18_0_18_2)
- H2O (WATER; mnx:WATER), H2O, charge 0, SMILES [H]O[H]
- 1-monoacyl glycerol(18:1) (MNXM1093334; biggM:mag181)
- (9Z)-octadecenoate (MNXM1364393; chebi:30823), C18H33O2, charge -1, SMILES CCCCCCCC/C=C\CCCCCCCC(=O)[O-]

The same reaction in each source database:
- BiGG: H+ + Octadecenoate (n-C18:1) + 1-monoacyl glycerol(18:1) = H2O H2O + Diacylglycerol(plasmodium,C18:0,C18:2)

Names: 1,2-diacyl-sn-glycerolacyl hydrolase(18:1,18:1)

Source identifiers: BiGG DAGAH181181
MetaNetX MNXR155476
